Evasion of Oncogene Induced Senescence Due to p16INK4A Defects

Organism: Homo sapiens
Source: Reactome R-HSA-9630750

The CDKN2A gene consists of four exons, exon 1beta, exon 1alpha, exon 2 and exon 3, going from the proximal to the distal gene end. There are two promoters in the CDKN2A gene locus. The promoter located between exons 1beta and 1alpha regulates transcription of the p16INK4A mRNA, which consists of exon 1alpha, exon 2 and exon 3 (only partially translated), and encodes a cyclin-dependent kinase inhibitor p16INK4A (also known as CDKN2A isoform 1, p16, INK4A, CDKN2A, CDK4I or MTS-1). The promoter located upstream of exon 1beta regulates transcription of the p14-ARF mRNA, which consists of exon 1beta, exon 2 (partially translated) and exon 3 (untranslated). The p14ARF mRNA is translated in a different reading frame from the p16INK4A mRNA and produces the tumor suppressor ARF (also known as p14ARF or CDKN2A isoform 4), an inhibitor of MDM2 E3 ubiquitin ligase-mediated degradation of TP53 (p53).
Wild type p16INK4A is able to form a complex with either CDK4 or CDK6 and prevent formation of catalytically active CDK complexes consisting of CDK4 or CDK6 and D-type cyclins (CCND). Thus, p16INK4A prevents hyperphosphorylation of RB-family proteins, required for initiation of DNA replication in RB1-competent cells. Expression of p16INK4A increases in response to strong oncogenic signaling, leading to accelerated cellular senescence (programmed cell cycle arrest). Expression of p16INK4A also increases after excessive proliferation, including that following oncogene activation by mutation in vivo. Loss-of-function of p16INK4A frequently occurs in cancer, usually through loss of p16INK4A protein expression due to promoter hypermethylation or CDKN2A gene deletion (Merlo et al. 1995, Herman et al. 1995, Gonzalez-Zulueta et al. 1995, Wong et al. 1997, Witkiewicz et al. 2011, Shima et al. 2011, Tamayo-Orrego et al. 2016). Missense, nonsense and frameshift mutations in the CDKN2A locus can also impair p16INK4A function through expression of non-functional substitution mutants or truncated proteins (Kamb et al. 1994, Bartsch et al. 1995, Castellano et al. 1997). Germline intronic CDKN2A mutations that create aberrant splicing sites and result in expression of non-functional splicing variants of p16INK4A have been reported in familial melanoma (Harland et al. 2001, Harland et al. 2005). A CDKN2A gene mutation in the region encoding the 5'UTR of p16INK4A, reported in familial melanoma, creates a novel translation start codon and diminishes translation from the wild type start codon (Liu et al. 1999). However, mutations in the non-coding regions of the CDKN2A gene are rare (Pollock et al. 2001).
Based on cell culture studies, p16INK4A defects enable precancerous and cancerous cells to delay or evade senescence under oncogenic signaling stress (Ruas et al. 1999, Haferkamp et al. 2008, Rayess et al. 2012, Jeanblanc et al. 2012, LaPak and Burd 2014, Sharpless and Sherr 2015). Establishment of an in vivo role of oncogene induced senescence, and thus an in vivo role of p16INK4A in this context, have been difficult owing to lack of specific biomarkers and interconnectedness of various senescence triggers (Baek and Ryeom 2017, reviewed in Sharpless and Sherr 2015).
Genomic deletions in the CDKN2A locus affect p14ARF, unless they are limited to exon 1alpha. The p14ARF promoter can also be hypermethylated in cancer, leading to loss of p14ARF expression. Some missense mutations occurring in exon 2 of the CDKN2A gene affect the p14ARF protein sequence. However, p14ARF mutants usually appear to be less functionally compromised than their p16INK4A counterparts. Most functional tests on p14ARF mutants examine the effect of mutations on MDM2 binding and TP53-mediated transcription of CDKN1A (p21), as well as sub-nuclear localization of p14ARF (Zhang and Xiong 1999, Schmitt et al. 1999, Eischen et al. 1999, Pinyol et al. 2000, Bostrom et al. 2001, Laud et al. 2006). Still, there are poorly explored functions of p14ARF that may be significantly affected in mutant p14ARF proteins detected in cancer (Itahana and Zhang 2008, Dominguez-Brauer et al. 2010).
References, PMID: 10541553, 20473920, 7553621, 7553622, 15937071, 26105537, 9205067, 24136988, 10541552, 11485924, 8589035, 10498896, 11726555, 8153634, 22020327, 21775818, 7585152, 9916806, 9354451, 27812880, 18843795, 20016279, 10854221, 15761864, 18538737, 11477665, 26997276, 10360174

Part of: Diseases of Cellular Senescence
Contains the pathways:
- Evasion of Oncogene Induced Senescence Due to Defective p16INK4A binding to CDK4 and CDK6
- Evasion of Oncogene Induced Senescence Due to Defective p16INK4A binding to CDK4

Genes (sub-pathways included) (3): CDK4, CDK6, CDKN2A